dihydroflavonol-4-reductase
KEGG ortholog K00091
EC: 1.1.1.219

## Functional classification
* KEGG Orthology (KO) > Not Included in Pathway or Brite > Unclassified: metabolism > Enzymes with EC numbers
* Enzymes > 1. Oxidoreductases > 1.1  Acting on the CH-OH group of donors > 1.1.1  With NAD+ or NADP+ as acceptor > 1.1.1.219  dihydroflavonol 4-reductase

## Genes in model organisms
* Synechocystis sp. PCC 6803: dfrA

## Cross-references
* COG: COG0451
* GO: 0045552
